EC 2.1.1.273: benzoate O-methyltransferase (BRENDA) (part 1 of 2)
Reaction: S-adenosyl-L-methionine + Benzoate = S-adenosyl-L-homocysteine + methyl benzoate
Class: Transferases > Transferring one-carbon groups > Methyltransferases
Synonyms: AlBSMT1, AtBSMT1, BAMT, benzoic acid carboxyl methyltransferase, benzoic acid/salicylic acid carboxyl methyltransferase, benzoic acid/salicylic acid methyltransferase, BSMT, OMT8, S-adenosyl-L-methionine:benzoic acid carboxyl methyl transferase, S-adenosyl-L-methionine:benzoic acid carboxyl methyltransferase, SAM:benzoic acid carboxyl methyltransferase
MetaCyc pathways: methylsalicylate biosynthesis; volatile benzenoid biosynthesis I (ester formation)

Negre, F.; Kolosova, N.; Knoll, J.; Kish, C.M.; Dudareva, N. Novel S-adenosyl-L-methionine:salicylic acid carboxyl methyltransferase, an enzyme responsible for biosynthesis of methyl salicylate and methyl benzoate, is not involved in floral scent production in snapdragon flowers (2002), Arch. Biochem. Biophys., 406, 261-270.
Organisms: Antirrhinum majus
Protein: SAMT (Q8H6N2) (snapdragon)
Substrates and products: enzyme is also active with salicylic acid resulting in methyl salicylate formation; no activity with 3-hydroxybenzoic acid, 4-hydroxybenzoic acid, trans-cinnamic acid, p-coumaric acid, m-coumaric acid, o-coumaric acid and benzyl alcohol; S-adenosyl-L-methionine + benzoic acid -> S-adenosyl-L-homocysteine + methyl benzoate
Inhibitors (-): Cu2+ (5 mM, strong inhibitory effect with more than 95% inhibition); Fe2+ (5 mM, strong inhibitory effect with more than 95% inhibition); Mn2+ (5 mM, inhibits activity less than 30%); presence of 5 mM Mg2+ in the assay reaction and addition of K+, NH4+ and Ca2+ does not affect activity; Na+ (5 mM, inhibits activity less than 30%); Zn2+ (5 mM, inhibits activity less than 30%)
KM: 0.003 mM for S-adenosyl-L-methionine (with benzoic acid, pH 7.5, 20°C); 1.72 mM for benzoic acid (pH 7.5, 20°C)
kcat: 0.0058 s-1 for benzoic acid (pH 7.5, 20°C); 0.006 s-1 for S-adenosyl-L-methionine (with benzoic acid, pH 7.5, 20°C)
Specific activity: 0.000054 µmol/min/mg (benzoic acid, pH 7.5, 20°C)
Source tissue: transcripts are undetectable in floral and leaf tissues by RNA-blot hybridization but low levels of gene expression detected with real-time RT-PCR; petal (200fold higher levels of mRNA than in the pistil where lowest level of mRNA expression is observed); sepal (expression of mRNA about half the level in petal); stamen (expression of only 2fold higher than in pistil, where lowest level of mRNA expression is observed)
Subunits: homodimer (2 * 49000, SDS-PAGE)
Molecular weight: 49000 Da (SDS-PAGE); 107000 Da (with a calibrated Sephacryl 200-HR column)
pH optimum: 7.5
pH range: at pH 4.0 and 9.5 the enzyme activity falls to about 20% of the maximal activity; 5-8 (with 8090% of maximum activity)
Thermal stability: enzyme is stable at temperatures up to 42°C for 30 min but 30 min incubation at 65°C leads to a 70% loss of activity
Stability: the enzyme is active in both Tris- and phosphatecitrate-based buffers, although its activity in phosphate-citrate buffer is about 20% lower than in Tris-buffer
Storage: the recombinant protein is catalytically stable for more than a year when stored at -80°C
Cloning: subcloned into expression vector pET-28a, containing an N-terminal polyhistidine 6-His-tag, and expressed in Escherichia coli
Purification: by nickel-based affinity chromatography
Names used: BAMT; benzoic acid carboxyl methyltransferase

Chen, F.; D'Auria, J.C.; Tholl, D.; Ross, J.R.; Gershenzon, J.; Noel, J.P.; Pichersky, E. An Arabidopsis thaliana gene for methylsalicylate biosynthesis, identified by a biochemical genomics approach, has a role in defense (2003), Plant J., 36, 577-588.
Organisms: Arabidopsis lyrata, Arabidopsis thaliana
Protein: Q6XMI1 [Arabidopsis lyrata]; BSMT1 (Q6XMI3) [Arabidopsis thaliana]
Substrates and products: in contrast to AtBSMT1 no activity with 1 mM 3-hydroxybenzoic acid [Arabidopsis lyrata]; The enzyme, which is found in flowering plants, also has the activity of EC 2.1.1.274, salicylate 1-O-methyltransferase [Arabidopsis thaliana, Arabidopsis lyrata]; S-adenosyl-L-methionine + 3-hydroxybenzoic acid -> S-adenosyl-L-homocysteine + methyl 3-hydroxybenzoate (54% relative activity at 1 mM methyl acceptor compared to activity with benzoic acid set at 100%) [Arabidopsis thaliana]; S-adenosyl-L-methionine + anthranilic acid -> S-adenosyl-L-homocysteine + methyl anthranilate (32% relative activity at 1 mM methyl acceptor compared to activity with benzoic acid set at 100%) [Arabidopsis lyrata]; S-adenosyl-L-methionine + anthranilic acid -> S-adenosyl-L-homocysteine + methyl anthranilate (35% relative activity at 1 mM methyl acceptor compared to activity with benzoic acid set at 100%) [Arabidopsis thaliana]; S-adenosyl-L-methionine + benzoic acid -> S-adenosyl-L-homocysteine + methyl benzoate [Arabidopsis thaliana, Arabidopsis lyrata]
Activators (+): alamethicin (treatment of detached Arabidopsis thaliana leaves efficiently induced methyl salicylate but not methyl benzoate emission) [Arabidopsis thaliana]; insect herbivory (feeding by the larvae of the diamondback moth on rosette leaves of intact plants resultes in low methyl salicylate and very low methyl benzoate emission) [Arabidopsis thaliana]
KM: 0.065 mM for benzoic acid (apparent Km-value, pH 7.7, 30°C) [Arabidopsis thaliana]; 0.067 mM for S-adenosyl-L-methionine (apparent Km-value, pH 7.7, 30°C) [Arabidopsis thaliana]; 0.087 mM for S-adenosyl-L-methionine (apparent Km-value, pH 7.7, 30°C) [Arabidopsis lyrata]; 0.131 mM for benzoic acid (apparent Km-value, pH 7.7, 30°C) [Arabidopsis lyrata]
kcat: 0.19 s-1 for benzoic acid (pH 7.7, 30°C) [Arabidopsis thaliana]; 0.3 s-1 for benzoic acid (pH 7.7, 30°C) [Arabidopsis lyrata]
kcat/KM: 2.9 mM-1 s-1 for benzoic acid (pH 7.7, 30°C) [Arabidopsis thaliana]; 9.6 mM-1 s-1 for benzoic acid (pH 7.7, 30°C) [Arabidopsis lyrata]
Expression: under normal growing conditions AtBSMT1 promoter is only active in leaves at the base of the trichomes, in the hydathodes, and in the upper part of the sepals of flowers. Strong AtBSMT1 promoter activity is observed around lesions in the leaves caused by thrips of the genus Frankliniella [Arabidopsis thaliana]; up-regulated (leaf wounding and uprooting causes AtBSMT1 transcripts to accumulate quickly within 2 h after treatment with uprooting being more effective) [Arabidopsis thaliana]; up-regulated (methyl jasmonate treatment, in which plants are exposed to methyl jasmonate vapors in a closed container, results in slow induction) [Arabidopsis thaliana]
Source tissue: flower (AlBSMT1 transcript levels are, similarly to AtBSMT1 transcripts in Arabidopsis thaliana higher in flowers) [Arabidopsis lyrata]; flower (highest levels of AtBSMT1 transcript) [Arabidopsis thaliana]; leaf (detectable AlBSMT1 transcript levels) [Arabidopsis lyrata]; leaf (lower levels of AtBSMT1 transcript) [Arabidopsis thaliana]; little or no AtBSMT1 transcripts observed in roots or siliques of plants [Arabidopsis thaliana]; stem (lower levels of AtBSMT1 transcript) [Arabidopsis thaliana]
Subunits: homodimer (2 * 44000, SDSPAGE, 2 * 43363 calculated from sequence) [Arabidopsis lyrata]; homodimer (2 * 44000, SDSPAGE, 2 * 43365 calculated from sequence) [Arabidopsis thaliana]
Molecular weight: 43360 Da (AlBSMT1 subunit, calculated from sequence) [Arabidopsis lyrata]; 43363 Da (2 * 44000, SDSPAGE, 2 * 43363 calculated from sequence) [Arabidopsis lyrata]; 43365 Da (2 * 44000, SDSPAGE, 2 * 43365 calculated from sequence) [Arabidopsis thaliana]; 43370 Da (subunit, calculated from sequence) [Arabidopsis thaliana]; 44000 Da (AlBSMT1 subunit mass by SDSPAGE) [Arabidopsis lyrata]; 44000 Da (subunit mass by SDSPAGE) [Arabidopsis thaliana]; 91000 Da (AlBSMT1 holoenzyme, estimated by size exclusion chromatography) [Arabidopsis lyrata]; 91000 Da (holoenzyme, estimated by size exclusion chromatography) [Arabidopsis thaliana]
pH optimum: 7-8 [Arabidopsis thaliana, Arabidopsis lyrata]
Cloning: coding regions of AlBSMT1 ligated into pCRT7/CT-TOPO TA vector for functional expression in Escherichia coli [Arabidopsis lyrata]; coding regions of AtBSMT1 ligated into pCRT7/CT-TOPO TA vector for functional expression in Escherichia coli [Arabidopsis thaliana]
Purification: to near homogeneity in two steps, first using anion-exchange column diethylaminoethyl cellulose followed by Mono-Q anion-exchange chromatography [Arabidopsis thaliana, Arabidopsis lyrata]
Names used: AlBSMT1 [Arabidopsis lyrata]; AtBSMT1 [Arabidopsis thaliana]

K๖llner, T.G.; Lenk, C.; Zhao, N.; Seidl-Adams, I.; Gershenzon, J.; Chen, F.; Degenhardt, J. Herbivore-induced SABATH methyltransferases of maize that methylate anthranilic acid using s-adenosyl-L-methionine (2010), Plant Physiol., 153, 1795-1807.
Organisms: Zea mays
Protein: cv. Delprim
Substrates and products: no activity with anthranilic acid, salicylic acid, cinnamic acid, and coumaric acid; S-adenosyl-L-methionine + benzoate -> S-adenosyl-L-homocysteine + methyl benzoate
Cloning: expressed with an N-terminal His tag in Escherichia coli
Names used: OMT8

Murfitt, L.M.; Kolosova, N.; Mann, C.J.; Dudareva, N. Purification and characterization of S-adenosyl-L-methionine:benzoic acid carboxyl methyltransferase, the enzyme responsible for biosynthesis of the volatile ester methyl benzoate in flowers of Antirrhinum majus (2000), Arch. Biochem. Biophys., 382, 145-151.
Organisms: Antirrhinum majus
Protein: snapdragon
Reaction and mechanism: S-adenosyl-L-methionine + benzoate = S-adenosyl-L-homocysteine + methyl benzoate (ordered bibi mechanism, derived from kinetic analysis, S-adenosyl-L-methionine appears to be the first substrate to bind to the enzyme and methyl benzoate would be the first to be released and S-adenosyl-L-homocysteine the last)
Natural substrates and products: S-adenosyl-L-methionine + benzoate -> S-adenosyl-L-homocysteine + methyl benzoate
Substrates and products: no activity toward other naturally occurring substrates like salicylic acid, trans-cinnamic acid, and their derivatives 3-hydroxybenzoic acid, 4-hydroxybenzoic acid, benzyl alcohol, and 2-coumaric, 3-coumaric, and 4-coumaric acid
Metals and ions: K+ (5 mM, stimulates BAMT activity by a factor of 2); Mg2+ (BAMT activity not affected by the presence of 5 mM); NH4+ (5 mM, stimulates BAMT activity by a factor of 2)
Inhibitors (-): Ca2+ (5 mM, slight inhibitory effect, less than 10% inhibition); Cu2+ (5 mM, strong inhibitory effect, 75100% inhibition); Fe2+ (5 mM, strong inhibitory effect, 75100% inhibition); Mn2+ (5 mM, slight inhibitory effect, less than 10% inhibition); Na+ (5 mM, slight inhibitory effect, less than 10% inhibition); S-adenosyl-L-homocysteine (competitive inhibition with respect to S-adenosyl-L-methionine and noncompetitive inhibition with respect to benzoate); Zn2+ (5 mM, slight inhibitory effect, less than 10% inhibition)
Ki: 0.007 mM for S-adenosyl-L-homocysteine (for S-adenosyl-L-methionine, pH 7.5, 20°C); 0.014 mM for S-adenosyl-L-homocysteine (for benzoate, pH 7.5, 20°C)
KM: 0.028 mM for S-adenosyl-L-methionine (apparent Km-value of plant-purified protein, pH 7.5, 20°C); 0.087 mM for S-adenosyl-L-methionine (apparent Km-value of recombinant protein, pH 7.5, 20°C); 1.1 mM for benzoate (apparent Km-value of plant-purified protein, pH 7.5, 20°C); 1.6 mM for benzoate (apparent Km-value of recombinant protein, pH 7.5, 20°C)
Specific activity: 0.01962 µmol/min/mg (purified BAMT protein, pH 7.5, 20°C)
Source tissue: petal (enzyme is expressed in the upper and lower lobes of petals of snapdragon flowers)
Subunits: homodimer (2 * 49000)
Molecular weight: 41000 Da (calculated molecular mass of the protein encoded by BAMT cDNA); 49000 Da (denatured protein, SDSPAGE); 100000 Da (native protein, gel filtration chromatography on Superdex 200-HR)
pH optimum: 7.5
pH range: the enzyme is active in both Tris- and phosphatecitrate-based buffers; 5.5-9.5 (with 65% of maximum activity at both pH 6.5 and 8.5 and at pH 5.5 and 9.5, the enzyme activity falls to about 50% of the optimal value)
Temperature optimum: 20 °C
Thermal stability: 20-65 °C (BAMT is 100% stable for 30 min at 20°C and 60% stable for 30 min at 30°C, it is 20% stable for 30 min at 42°C but after 30 min incubation at 65°C, it completely loses activity)
Storage: the purified proteins, both from petal tissue and from Escherichia coli, are highly stable for several months when stored at -80°C. When stored in a buffer containing 50 mM BisTrisHCl, pH 6.9, 10% glycerol, and 10 mM beta-mercaptoethanol at 4°C, BAMT protein is stable for 1 week
Purification: enzyme purified from upper and lower petal lobes of 5- to 10-day-old snapdragon flowers using DE53 anion exchange chromatography, hydrophobic interaction chromatography using Phenyl-Sepharose 6FF, and Mono-Q chromatography
Names used: BAMT

Effmert, U.; Saschenbrecker, S.; Ross, J.; Negre, F.; Fraser, C.M.; Noel, J.P.; Dudareva, N.; Piechulla, B. Floral benzenoid carboxyl methyltransferases: from in vitro to in planta function (2005), Phytochemistry, 66, 1211-1230.
Organisms: Antirrhinum majus, Arabidopsis lyrata, Arabidopsis thaliana, Nicotiana suaveolens
Natural substrates and products: S-adenosyl-L-methionine + benzoate -> S-adenosyl-L-homocysteine + methyl benzoate [Arabidopsis thaliana, Antirrhinum majus, Nicotiana suaveolens, Arabidopsis lyrata]
Substrates and products: S-adenosyl-L-methionine + salicylate -> S-adenosyl-L-homocysteine + methyl salicylate [Arabidopsis thaliana, Nicotiana suaveolens, Arabidopsis lyrata]
Localisation: cytosol [Arabidopsis thaliana, Antirrhinum majus, Nicotiana suaveolens, Arabidopsis lyrata]
Source tissue: petal [Arabidopsis thaliana, Antirrhinum majus, Nicotiana suaveolens, Arabidopsis lyrata]
Names used: BAMT [Arabidopsis thaliana, Antirrhinum majus, Nicotiana suaveolens, Arabidopsis lyrata]; SAM:benzoic acid carboxyl methyltransferase [Arabidopsis thaliana, Antirrhinum majus, Nicotiana suaveolens, Arabidopsis lyrata]

Dudareva, N.; Murfitt, L.M.; Mann, C.J.; Gorenstein, N.; Kolosova, N.; Kish, C.M.; Bonham, C.; Wood, K. Developmental regulation of methyl benzoate biosynthesis and emission in snapdragon flowers (2000), Plant Cell, 12, 949-961.
Organisms: Clarkia breweri
Natural substrates and products: S-adenosyl-L-methionine + benzoate -> S-adenosyl-L-homocysteine + methyl benzoate (emission of methyl benzoate occurs in a rhythmic manner, with maximum emission during the day, correlating with pollinator activity)
Substrates and products: no activity detected with salicylic acid and trans-cinnamic acid and their derivatives 3-hydroxybenzoic acid, 4-hydroxybenzoic acid, benzyl alcohol, and 2-,3- and 4-coumaric acid; S-adenosyl-L-methionine + benzoate -> S-adenosyl-L-homocysteine + methyl benzoate (methyl benzoate is the most abundant scent compound detected in the majority of snapdragon varieties)
Specific activity: emission of methyl benzoate begins at anthesis but at a very low level, 1.8 mg per flower for 24 hr, reaches a peak between days 5 to 8, and declines thereafter, at peak, 56.5 mg is emitted per flower in 24 hr; 0.0004518 µmol/min/mg (recombinant protein, with benzoic acid as substrate, pH 6.9, 20°C)
Function: metabolism (final enzyme in the biosynthesis of methyl benzoate); physiological function (attracting pollinators like bumblebees)
Expression: during flower life span, levels of methyl benzoate emission, BAMT activity, BAMT gene expression, and the amounts of BAMT protein and benzoic acid are developmentally and differentially regulated
Source tissue: anther (reduced BAMT activity); corolla tube (reduced BAMT activity); no BAMT activity in pistil, stamen, sepal, ovary and leaf tissue; petal (in upper and lower lobes, major activity of BAMT)
Molecular weight: 49000 Da (SDS-PAGE)
Cloning: BAMT cDNA expressed in Escherichia coli
Purification: from 5- to 10-day-old upper and lower petal lobes by DE53 anion exchange, phenylSepharose 6FF and MonoQ chromatography
Names used: BAMT; S-adenosyl-L-methionine:benzoic acid carboxyl methyl transferase

Kolosova, N.; Sherman, D.; Karlson, D.; Dudareva, N. Cellular and subcellular localization of S-adenosyl-L-methionine:benzoic acid carboxyl methyltransferase, the enzyme responsible for biosynthesis of the volatile ester methylbenzoate in snapdragon flowers (2001), Plant Physiol., 126, 956-964.
Organisms: Antirrhinum majus
Natural substrates and products: S-adenosyl-L-methionine + benzoate -> S-adenosyl-L-homocysteine + methyl benzoate
Function: physiological function (the enzyme is responsible for biosynthesis of the volatile ester methylbenzoate in snapdragon flowers)
Localisation: cytosol
Source tissue: epidermis (the enzyme is localized predominantly in the conical cells of the inner epidermal layer and, to a much lesser extent, in the cells of the outer epidermis of flower petal lobes. The enzyme is also located in the inner epidermis of the corolla tube with little protein detected in the outer epidermis and in the yellow hairs within the tube on the bees way to the nectar); flower; petal
Names used: BAMT; S-adenosyl-L-methionine:benzoic acid carboxyl methyltransferase

Wang, H.; Sun, M.; Li, L.L.; Xie, X.H.; Zhang, Q.X. Cloning and characterization of a benzoic acid/salicylic acid carboxyl methyltransferase gene involved in floral scent production from lily (Lilium Yelloween) (2015), Genet. Mol. Res., 14, 14510-14521.
Organisms: Lilium hybrid cultivar
Protein: A0A075W3C7 (var. Yelloween, a popular OT (oriental x trumpet) hybrid, collected from the field in Xiaotangshan, Beijing, gene LiBSMT)
Natural substrates and products: the enzyme also catalyzes the reaction of salicylate 1-O-methyltransferase, EC 2.1.1.274; S-adenosyl-L-methionine + benzoate -> S-adenosyl-L-homocysteine + methyl benzoate
Cofactors: S-adenosyl-L-methionine
Function: evolution (the enzyme belongs to SABATH family, a class of O-methyltransferases and N-methyltransferases); physiological function (enzyme benzoic acid/salicylic acid carboxyl methyltransferase is enzyme responsible for catalyzing benzoic acid and salicylic acid to methyl benzoate and methyl salicylate, respectively, and is involved in floral scent production from lily)
Source tissue: flower; petal
Subunits: x * 41050, about, sequence calculation
Molecular weight: 41050 Da (x * 41050, about, sequence calculation)
pI: 5.67 (sequence calculation)
Cloning: gene LiBSMT, DNA and amino acid sequence determination and analysis, sequence comparison and phylogenetic analysis and tree, quantitative real-time PCR expression analysis, recombinant expression of N-terminally His6-tagged enzyme in Escherichia coli strain BL21(DE3)
Names used: BAMT; benzoic acid carboxyl methyltransferase; benzoic acid/salicylic acid carboxyl methyltransferase; BSMT

Ludwig-Mueller, J.; Juelke, S.; Geiss, K.; Richter, F.; Mithoefer, A.; ?ola, I.; Rusak, G.; Keenan, S.; Bulman, S. A novel methyltransferase from the intracellular pathogen Plasmodiophora brassicae methylates salicylic acid (2015), Mol. Plant Pathol., 16, 349-364.
Organisms: Plasmodiophora brassicae
Protein: BSMT (R4I7S9) (gene PbBSMT)
Natural substrates and products: the enzyme also catalyzes the reaction of salicylate 1-O-methyltransferase, EC 2.1.1.274; S-adenosyl-L-methionine + benzoate -> S-adenosyl-L-homocysteine + methyl benzoate
Cofactors: S-adenosyl-L-methionine
Specific activity: 0.0072 µmol/min/mg (purified recombinant enzyme, pH and temperature not specified in the publication)
Function: physiological function (the obligate biotrophic pathogen Plasmodiophora brassicae causes clubroot disease in Arabidopsis thaliana, which is characterized by large root galls. Salicylic acid production is a defence response in plants, and its methyl ester is involved in systemic signalling. Plasmodiophora brassicae suppresses the plant defence reactions via its methyltransferase, PbBSMT with homology to plant methyltransferases. The PbBSMT gene is maximally transcribed when salicylic acid production is highest, and enzyme PbBSMT can methylate salicylic acid, benzoic and anthranilic acids. Plasmodiophora brassicae secretes enzyme PbBSMT into the host cell, where it methylates the defence signal salicylate. The resulting methyl salicylate fails to upregulate plant defence reactions and is transmitted to leaves, where it is emitted or converted back to salicylate)
Cloning: gene PbBSMT, DNA and amino acid sequence determination and analysis, sequence comparisons, recombinant expression of His-tagged enzyme in Escherichia coli strain BL21(DE3) codon plus
Purification: recombinant His-tagged enzyme from Escherichia coli strain BL21(DE3) Codon Plus by metal affinity chromatography
Names used: benzoic acid/salicylic acid methyltransferase; BSMT

Bera, P.; Mukherjee, C.; Mitra, A. Enzymatic production and emission of floral scent volatiles in Jasminum sambac (2017), Plant Sci., 256, 25-38 .
Organisms: Jasminum sambac
Natural substrates and products: S-adenosyl-L-methionine + benzoate -> methyl benzoate + S-adenosyl-L-homocysteine
Substrates and products: GC-MS product identification
Cofactors: S-adenosyl-L-methionine
Function: metabolism (the enzyme is involved in the secondary metabolic pathways leading to the formation of scent volatiles in Jasminum sambac flower, overview. Developmental pattern of emission of sent volatiles in Jasminum sambac flower on a time-course basis, and concentrations of the above benzenoids and terpenes in the flowers with respect to spatial and temporal regulation); physiological function (the enzyme is involved in enzymatic production and emission of floral scent volatiles in Jasminum sambac)
Source tissue: flower (highest BAMT enzyme activity is found after 4 h of petal opening i.e., at 12 a.m. of night. Although the first peak is observed at 4 p.m. (4 h before petal opening), after reached at its highest level of activity, BAMT activity gradually decreases as found in the emission of methylbenzoate, where the highest emission is at 2 a.m. of night, i.e. 6 h of petal opening); petal
pH optimum: 7.5 (assay at)
Temperature optimum: 30 °C (assay at)
Names used: BAMT; benzoic acid carboxyl methyl transferase; S-adenosyl-l-methionine: benzoicacid carboxyl methyl transferase

Akhtar, M.K.; Vijay, D.; Umbreen, S.; McLean, C.J.; Cai, Y.; Campopiano, D.J.; Loake, G.J. Hydrogen peroxide-based fluorometric assay for real-time monitoring of SAM-dependent methyltransferases (2018), Front. Bioeng. Biotechnol., 6, 146 .
Organisms: Clarkia breweri
Protein: SAMT (Q9SPV4) (i.e. Eucharidium breweri)
Natural substrates and products: S-adenosyl-L-methionine + salicylate -> methyl salicylate + S-adenosyl-L-homocysteine
Substrates and products: development and evaluation of an enzyme-coupled assay for monitoring methyltransferase activity, overview. Since S-adenosyl-L-homocysteine is a key by-product of reactions catalyzed by S-adenosyl methionine-dependent methyltransferases, the coupling enzymes are used to assess the activities of EcoRI methyltransferase and a salicylic acid methyltransferase from Clarkia breweri in the presence of S-adenosyl methionine. In the case of the salicylic acid methyltransferase, detectable activity is observed for several substrates including salicylic acid, benzoic acid, 3-hydroxybenzoic acid, and vanillic acid, substrate specificity, overview. Additionally, the de novo synthesis of the relatively expensive and unstable cosubstrate, S-adenosyl methionine, catalyzed by methionine adenosyltransferase can be incorporated within the assay. The assay offers a high level of sensitivity that permits continuous and reliable monitoring of methyltransferase activities. The assay enzymes, 5'-methylthioadenosine/S-adenosylhomocysteine nucleosidase (Mtn), xanthine oxidase (XOD), and horse radish peroxidase (HRP), are able to operate in a tandem manner to generate a fluorescence signal in the presence of SAH, the key by-product of reactions catalyzed by SAM-dependent methyltransferases. Poor or no substrates are acetate, propanoate, butyrate, 4-hydroxybenzoate, jasmonate, cinnamate, coumarate, and caffeate; S-adenosyl-L-methionine + 3-hydroxybenzoate -> methyl 3-hydroxybenzoate + S-adenosyl-L-homocysteine (26% activity compared to salicylate); S-adenosyl-L-methionine + benzoate -> methyl benzoate + S-adenosyl-L-homocysteine (96% activity compared to salicylate); S-adenosyl-L-methionine + salicylate -> methyl salicylate + S-adenosyl-L-homocysteine (best substrate); S-adenosyl-L-methionine + vanillate -> methyl vanillate + S-adenosyl-L-homocysteine (12% activity compared to salicylate)
Cofactors: S-adenosyl-L-methionine
Metals and ions: KCl (activates at 1 mM)
KM: 0.0068 mM for salicylate (pH 7.5, 30°C)
kcat: 0.0163 s-1 for salicylate (pH 7.5, 30°C)
kcat/KM: 2.4 mM-1 s-1 for salicylate (pH 7.5, 30°C)
pH optimum: 7.5 (assay at)
Temperature optimum: 30 °C (assay at)
Cloning: recombinant expression in Escherichia coli strain BL21(DE3)
Names used: see also EC 2.1.1.274; SA MTase; salicylic acid methyltransferase

Ruiz-Hernandez, V.; Hermans, B.; Weiss, J.; Egea-Cortines, M. Genetic analysis of natural variation in Antirrhinum scent profiles identifies benzoic acid carboxymethyl transferase as the major locus controlling methyl benzoate synthesis (2017), Front. Plant Sci., 8, 27 .
Organisms: Antirrhinum linkianum, Antirrhinum majus, Antirrhinum majus 165E
Protein: A0A1B1SP62 [Antirrhinum linkianum]; BAMT (Q9FYZ9) [Antirrhinum majus, Antirrhinum majus 165E]
Natural substrates and products: S-adenosyl-L-methionine + benzoate -> methyl benzoate + S-adenosyl-L-homocysteine [Antirrhinum majus, Antirrhinum majus 165E]
Cofactors: S-adenosyl-L-methionine [Antirrhinum majus]
Function: evolution (differences in scent emission between Antirrhinum majus and Antirrhinum linkianum may be traced back to single genes involved in discrete biosynthetic reactions such as benzoic acid methylation. Thus, natural variation of this complex trait may be the result of combinations of wild-type, and loss of function alleles in different genes involved in discrete VOCs biosynthesis. The presence of active transposable elements in the genus may account for rapid evolution and instability, raising the possibility of adaptation to local pollinators. Genetic analysis of scent emission spanning three generations following a cross of Antirrhinum majus and Antirrhinum linkianum. Both species differ in the production of four volatile organic compounds (VOCS): methyl benzoate, beta-ocimene, methylcinnamate, and acetophenone. These compounds display mendelian segregations typical for a single gene or two loci in the F2 population. Loss of function allele of benzoic acid carboxymethyl transferase (BAMT), a gene involved in methylbenzoate synthesis in higher plants. The null allele is the result of a genomic insertion in the promoter region that is likely mediated by an IDLE MITE transposable element) [Antirrhinum majus, Antirrhinum linkianum]; genetic analysis of scent profiles. Comparison of the molecular structure of the Antirrhinum majus and Antirrhinum linkianum BAMT promoter, alignment of the two regions of the Antirrhinum majus PLE promoter and the Antirrhinum linkianum BAMT promoter showing high homology [Antirrhinum majus, Antirrhinum linkianum]
Source tissue: flower [Antirrhinum majus, Antirrhinum linkianum]
Cloning: gene BAMT, DNA and amino acid sequence determination and analysis, genetic structure, sequence comparisons [Antirrhinum majus]; gene BAMT, DNA and amino acid sequence determination and analysis, genetic structure, sequence comparisons, the benzoic acid carboxymethyl transferase from Antirrhinum linkianum appears to be a null allele as mRNA expression is not detected, no alternative splicing [Antirrhinum linkianum]
Names used: BAMT [Antirrhinum majus, Antirrhinum linkianum]; benzoic acid carboxymethyl transferase [Antirrhinum majus, Antirrhinum linkianum]

Manoharan, R.K.; Shanmugam, A.; Hwang, I.; Park, J.I.; Nou, I.S. Expression of salicylic acid-related genes in Brassica oleracea var. capitata during Plasmodiophora brassicae infection (2016), Genome, 59, 379-391 .
Organisms: Brassica oleracea var. capitata, Plasmodiophora brassicae
Protein: BSMT (R4I7S9) [Plasmodiophora brassicae]
Natural substrates and products: S-adenosyl-L-methionine + benzoate -> methyl benzoate + S-adenosyl-L-homocysteine [Brassica oleracea var. capitata, Plasmodiophora brassicae]; S-adenosyl-L-methionine + salicylate -> methyl salicylate + S-adenosyl-L-homocysteine [Brassica oleracea var. capitata, Plasmodiophora brassicae]
Cofactors: S-adenosyl-L-methionine [Brassica oleracea var. capitata, Plasmodiophora brassicae]
Function: metabolism (the expression and activities of MeSA esterase (MES), benzoic acid/SA methyltransferase (BSMT) and starch synthase (SS 1) are presumed to be involved in the defense response and monitored. Specifically, BoMES2, BoMES4_2, BoMES9 genes might be involved in the esterase activity to form free salicylate, supporting their defense activity during fungal infection. Another gene potentially involved in the esterase activity during clubroot development is BoMES9_1. Analysis of protein interaction network, overview. BoBSMT1 shows interaction with UGT74F2 and DIR1, which can play positive regulatory roles in glucosyltransferase and SAR signaling respectively) [Brassica oleracea var. capitata]; differences in susceptibility to Plasmodiophora brassicae are characterized based on presence or absence of root galls in the two lines of Brassica oleracea [Brassica oleracea var. capitata, Plasmodiophora brassicae]; physiological function (Brassica oleracea var. capitata production is severely affected by clubroot disease caused by the soil-borne plant pathogen Plasmodiophora brassicae. During clubroot development, methyl salicylate (MeSA) is biosynthesized from salicylic acid (SA) by salicylate methyltransferase. Methyl salicylate esterase (MES) plays a major role in the conversion of MeSA back into free SA. Analysis of the interrelationship between MES and salicylate methytransferases during clubroot development, overview) [Brassica oleracea var. capitata, Plasmodiophora brassicae]
Expression: up-regulated (upregulated expression of salicylic acid-related genes in Brassica oleracea var. capitata during Plasmodiophora brassicae infection) [Brassica oleracea var. capitata]
Source tissue: susceptible and resistant lines of Brassica oleracea are inoculated with Plasmodiophora brassicae at the root and hypocotyl parts [Brassica oleracea var. capitata, Plasmodiophora brassicae]
Cloning: gene BSMT, real-time PCR enzyme expression analysis in Plasmodiophora brassicae-infected Brassica oleracea lines [Brassica oleracea var. capitata, Plasmodiophora brassicae]
Names used: benzoic acid/SA methyltransferase [Brassica oleracea var. capitata, Plasmodiophora brassicae]; benzoic acid/salicylic acid methyltransferase [Brassica oleracea var. capitata, Plasmodiophora brassicae]; BSMT [Brassica oleracea var. capitata, Plasmodiophora brassicae]; BSMT1 [Brassica oleracea var. capitata, Plasmodiophora brassicae]; see also EC 2.1.1.274 [Brassica oleracea var. capitata, Plasmodiophora brassicae]